MNXR115064: phosphatidylcholine--retinol O-acyltransferase

Reaction: a 1-lysophosphatidylcholine (MNXM1108089) + a cellular-retinol-binding protein (MNXM7159) + an all-trans-retinyl ester (MNXM728433) = an all-trans retinol-[cellular-retinol-binding-protein] (MNXM7208) + a phosphatidylcholine (MNXM726688)
Not balanced or not checked.
Compounds:
- a 1-lysophosphatidylcholine (MNXM1108089; metacycM:2-Acylglycero-Phosphocholines), C9H19NO7P*, charge 0, SMILES [*]C(=O)O[C@H](CO)COP(=O)([O-])OCC[N+](C)(C)C
- a cellular-retinol-binding protein (MNXM7159; metacycM:Cellular-Retinol-Binding-Proteins)
- an all-trans-retinyl ester (MNXM728433; chebi:63410), C21H29O2*, charge 0, SMILES [*]C(=O)OC/C=C(C)/C=C/C=C(C)/C=C/C1=C(C)CCCC1(C)C
- an all-trans retinol-[cellular-retinol-binding-protein] (MNXM7208; metacycM:CRPB-all-trans-Retinol), C20H30O*, charge 0, SMILES [*]~OC/C=C(C)/C=C/C=C(C)/C=C/C1=C(C)CCCC1(C)C
- a phosphatidylcholine (MNXM726688; metacycM:PHOSPHATIDYLCHOLINE), C10H19NO8P*2, charge 1, SMILES [*]C(=O)OC[C@H](COP(=O)(O)OCC[N+](C)(C)C)OC([*])=O
EC numbers: 2.3.1.135 (phosphatidylcholine--retinol O-acyltransferase)

The same reaction in each source database:
- MetaCyc 2.3.1.135-RXN: an all-trans retinol-[cellular-retinol-binding-protein] + a phosphatidylcholine => a cellular-retinol-binding protein + an all-trans-retinyl ester + a 1-lysophosphatidylcholine
